Curated chemical-gene interactions, Comparative Toxicogenomics Database
Organism: Homo sapiens

Interactions in context:
- [UGT1A1 protein mutant form affects the glucuronidation of Irinotecan] which results in decreased abundance of the compound (PMID 35930428)
- UGT1A1 protein results in increased abundance of the compound (PMID 35930428)
- [UGT1A1 protein results in increased glucuronidation of Irinotecan] which results in increased abundance of the compound (PMID 35930428)
- [UGT1A10 protein mutant form affects the glucuronidation of Irinotecan] which results in decreased abundance of the compound (PMID 35930428)
- [UGT1A7 protein mutant form affects the glucuronidation of Irinotecan] which results in decreased abundance of the compound (PMID 35930428)
- [UGT1A8 protein mutant form affects the glucuronidation of Irinotecan] which results in decreased abundance of the compound (PMID 35930428)
- [UGT1A9 protein mutant form affects the glucuronidation of Irinotecan] which results in decreased abundance of the compound (PMID 35930428)

Compound: 7-ethyl-10-hydroxycamptothecin beta-glucuronide (MeSH C114685)
